# hsa-miR-3124-5p

Organism: Homo sapiens
Source: miRTarBase
Content: experimentally tested microRNA to target interactions; genes are those of the organism named

Weak evidence from HITS-CLIP, PMID 23824327 (1):
RBM4B

Weak evidence from HITS-CLIP, PMID 24906430 (1):
RAB7A

Weak evidence from PAR-CLIP, PMID 20371350 (1):
PRR14L

Weak evidence from PAR-CLIP, PMID 27292025 (1):
TMEM184B
